MNXR122099: 25/26-hydroxycholesterol 7alpha-hydroxylase

Reaction: a reduced flavin + O2 + 25-hydroxycholesterol = an oxidized flavin + 7alpha,25-dihydroxycholesterol + H2O
Not balanced or not checked.
Compounds:
- a reduced flavin (MNXM728238; chebi:62787), C12H11N4O2*, charge 0, SMILES [*]N1C2=CC(C)=C(C)C=C2NC2=C1NC(=O)NC2=O
- O2 (MNXM735438; chebi:15379), O2, charge 0, SMILES O=O
- 25-hydroxycholesterol (MNXM740834; chebi:42977), C27H46O2, charge 0, SMILES C[C@H](CCCC(C)(C)O)[C@H]1CC[C@H]2[C@@H]3CC=C4C[C@@H](O)CC[C@]4(C)[C@H]3CC[C@]12C
- an oxidized flavin (MNXM729100; chebi:60531), C12H8N4O2*, charge -1, SMILES [*]N1C2=CC(C)=C(C)C=C2N=C2C(=O)[N-]C(=O)N=C21
- 7alpha,25-dihydroxycholesterol (MNXM730753; chebi:37623), C27H46O3, charge 0, SMILES C[C@H](CCCC(C)(C)O)[C@H]1CC[C@H]2[C@@H]3[C@H](O)C=C4C[C@@H](O)CC[C@]4(C)[C@H]3CC[C@]12C
- H2O (WATER; mnx:WATER), H2O, charge 0, SMILES [H]O[H]
EC numbers: 1.14.14.29 (25/26-hydroxycholesterol 7alpha-hydroxylase)

The same reaction in each source database:
- MetaCyc RXN-7980: 25-hydroxycholesterol + a reduced [NADPH-hemoprotein reductase] + dioxygen => 7alpha,25-dihydroxycholesterol + an oxidized [NADPH-hemoprotein reductase] + H2O
